Gene list: LEIVAR_SSTF-C6_WT-R1-WT-RC-PIFQ-D/WT-D_DN
Species: Arabidopsis thaliana
Database: PlantGSEA
Description: Repressed SSTF Class 6 genes that are Repressed in WT-R1, WT-Rc and/or pifq-D relative to WT-D. (Dataset4 PubmedID:19920208)
Collection: Literature

Genes (29):
ARGOS, ARL, AT1G18290, AT1G63140, AT2G04500, AT2G21200, AT2G41640, AT3G42800, AT4G10270, AT5G15120, AT5G44260, AT5G60680, AT5G62280, AT5G67020, AT5G67390, ETR2, EXO, GA20OX1, GAT1_2.1, HB4, HLS1, HSPRO2, IAA20, LBD41, MYB27,
PAR1, RAV1, SAUR63, WRKY70
